Pathway figure: Schematic diagram showing the neuroprotective effect of celastrol on Cd-induced apoptosis in neuronal cells
Paper: Celastrol ameliorates Cd-induced neuronal apoptosis by targeting NOX2-derived ROS-dependent PP5-JNK signaling pathway. Chong Xu, et al. J Neurochem. ;141(1):48-62. PMC5364082, F7

Caption: A schematic diagram showing the neuroprotective effect of celastrol on Cd-induced apoptosis in neuronal cells. Celastrol ameliorated Cd-elicited neuronal apoptosis by preventing Cd from upregulation of ROS-generating NOX2 and its regulatory proteins (p22phox, p40phox, p47phox, p67phox, and Rac1), thus suppressing ROS inactivation of PP5 and activation of JNK pathway.
